Pathway: AMP biosynthesis via de novo pathway
Organism: Chlorobium phaeovibrioides (strain DSM 265 / 1930) (Prosthecochloris vibrioformis (strain DSM 265))

Class: Purine metabolism

Sub-pathway: AMP from IMP
Step 1 of 2: Adenylosuccinate synthetase, gene purA (Cvib_0279), UniProt A4SCU2, EC 6.3.4.4
  IMP + L-aspartate + GTP = N(6)-(1,2-dicarboxyethyl)-AMP + GDP + phosphate + 2 H(+) [RHEA:15753]
  Cofactors: Mg(2+)
  Location: Cytoplasm
  Function: Plays an important role in the de novo pathway of purine nucleotide biosynthesis. Catalyzes the first committed step in the biosynthesis of AMP from IMP.
  Evidence for the pathway: by sequence model
